MNXR173949: phenylacetyl-CoA dehydrogenase

Reaction: phenylacetyl-CoA (MNXM1104563) + 2 a quinone (MNXM2499) + H2O (WATER) = phenylglyoxylyl-CoA (MNXM2272) + 2 Reduced-Quinones (MNXM681097)
Mass and charge balanced.
Compounds:
- phenylacetyl-CoA (MNXM1104563; chebi:57390), C29H38N7O17P3S, charge -4, SMILES CC(C)(COP(=O)([O-])OP(=O)([O-])OC[C@H]1O[C@@H](N2C=NC3=C2N=CN=C3N)[C@H](O)[C@@H]1OP(=O)([O-])[O-])[C@@H](O)C(=O)NCCC(=O)NCCSC(=O)CC1=CC=CC=C1
- a quinone (MNXM2499; metacycM:Quinones), C6O2*4, charge 0, SMILES [*]C1=C([*])C(=O)C([*])=C([*])C1=O
- H2O (WATER; mnx:WATER), H2O, charge 0, SMILES [H]O[H]
- phenylglyoxylyl-CoA (MNXM2272; chebi:58811), C29H36N7O18P3S, charge -4, SMILES CC(C)(COP(=O)([O-])OP(=O)([O-])OC[C@H]1O[C@@H](N2C=NC3=C2N=CN=C3N)[C@H](O)[C@@H]1OP(=O)([O-])[O-])[C@@H](O)C(=O)NCCC(=O)NCCSC(=O)C(=O)C1=CC=CC=C1
- Reduced-Quinones (MNXM681097; seedM:cpd28074), C6H2O2*4, charge 0, SMILES [*]C1=C([*])C(O)=C([*])C([*])=C1O
EC numbers: 1.17.5.1 (phenylacetyl-CoA dehydrogenase)

The same reaction in each source database:
- ModelSEED rxn17148 (phenylacetyl-CoA dehydrogenase; 1.17.5.1-RXN.c; phenylacetyl-CoA:acceptor oxidoreductase; phenylacetyl-CoA:quinone oxidoreductase): H2O + Phenylacetyl-CoA + 2 Quinones = Phenylglyoxylyl-CoA + 2 Reduced-Quinones
